Pathway figure: Emerging Role of ABL Kinases in Solid Tumors
Paper: The Emerging Role of ABL Kinases in Solid Tumors. Jun Wang, et al. Trends Cancer. ;1(2):110-123. PMC4669955, F2
Automatic matches of the figure's words to Homo sapiens gene names (unchecked): CXCR4, SRC, ABL1, ABL2, DAB1, TRIO, CCND1, MTOR, RHO, ABI1, RBPJ

Caption: ABL kinases are activated downstream of hyperactive receptor tyrosine kinases (RTKs), chemokine receptors and SRC family kinases, or in response to oxidative and metabolic stress pathways. The activated ABL kinases promote cancer cell migration and invasion by activating multiple MMPs and actin-regulatory proteins such as Rac, cortactin, N-WASP, Abl interactor 1 (ABI1) and WAVE [, , , ] (orange pathways). ABL1 functions downstream of the EphB2 receptor to regulate CyclinD1 signaling to promote activation of proliferative response factors in intestinal epithelium and adenomas [, ] (blue pathway). The ABL1 kinase is hyperactive in FH-deficient renal cancer cells (HLRCC) in response to high fumarate levels; the activated ABL1 promotes aerobic glycolysis through activation of the mTOR- HIF1α pathway and also induces nuclear localization of the transcription factor NRF2 to induce expression of NQO1 and other antioxidant response factors in HLRCC [] (purple pathway). Activation of NOTCH in the intestinal epithelium of Apc+/Δ716 polyposis mice promoted RBPJ-mediated transcription leading to increased levels of DAB1, a substrate and activator of the ABL kinases; the activated ABL in colorectal cancer cells induced tyrosine phosphorylation of TRIO on Y2681, leading to enhanced TRIO Rho-GEF activity [] (green pathway).
